Cpt1a-Acsl1-Vdac1 complex
Rattus norvegicus, CORUM

Functions: fatty acid transport; mitochondrial outer membrane
Cell line: liver mitochondrial outer membrane
Purification: coimmunoprecipitation
Reference: PMID 21622568

Subunits (3):
- Vdac1 (voltage-dependent anion channel 1): Voltage-dependent anion-selective channel protein 1
- Acsl1 (acyl-CoA synthetase long-chain family member 1): Long-chain-fatty-acid--CoA ligase 1
- Cpt1a (carnitine palmitoyltransferase 1A): Carnitine O-palmitoyltransferase 1, liver isoform
